# conserved hypothetical protein (PA3435); also called mioC

Organism: Pseudomonas aeruginosa PAO1
Location: Unknown
General function: oxidation-reduction process
Specific function: FMN binding, oxidoreductase activity, iron ion binding